Copper-dependent transcription factor 1 (gene CUF1, UniProt J9VT33, HMDBP13696)

Organism: Cryptococcus neoformans H99
Specific function: Transcription factor that regulates copper acquisition and homeostasis, and which plays a central role in fungal pathogenesis during neurologic infection (PubMed:21489137, PubMed:23511945, PubMed:29608794). The transcriptional regulation exerted by CUF1 is intrinsically complex since it acts as a dual sensor of copper levels, responsible for expression of a set of copper-specific copper transporters, CTR1 and CTR4, at low copper concentrations, and 2 metallothioneins, CMT1 and CMT2, at high copper concentrations (PubMed:17290306, PubMed:21489137, PubMed:21819456, PubMed:29608794). Positively regulates the expression of the copper acquisition factor BIM1 under copper-limiting conditions (PubMed:31932719). Regulates also ATM1, an ABC transporter with functions in the iron-sulfur clusters (ISC) export machinery, during copper stress (PubMed:29089435). Another target of CUF1 is the gene encoding the laccase LAC1 (PubMed:19459959). Binds promoters of target genes at Cu-responsive elements (CuREs) that contain a variable A/T rich 5' region followed by the core consensus sequence 5'-G(G/C)CTC(A/G)-3' (PubMed:29608794, PubMed:31932719). Negatively regulates capsule biosynthesis, probably via modulating iron acquisition through the high-affinity iron uptake pathway (PubMed:20112673).
Domains: Copper-fist (PF00649)

Associated metabolites:
Laccase

Gene Ontology:
Cellular component: cell cortex; nucleus
Molecular function: copper ion binding; DNA-binding transcription activator activity, RNA polymerase II-specific; RNA polymerase II core promoter proximal region sequence-specific DNA binding

References:
PMID 24743168, PMID 17290306, PMID 19459959, PMID 20112673, PMID 21489137, PMID 21819456, PMID 23511945, PMID 29089435, PMID 29608794, PMID 31932719